MNXR115054: methanol:5-hydroxybenzimidazolylcobamide Co-methyltransferase

Reaction: H(+) + 5-Hydroxybenzimidazolylcobamide + methanol = Co-Methyl-Co-5-hydroxybenzimidazolylcob(I)amide + H2O
Mass and charge balanced.
Compounds:
- H(+) (MNXM1; mnx:PROTON), H, charge 1, SMILES [H+]
- 5-Hydroxybenzimidazolylcobamide (MNXM729159; seedM:cpd02509), C60H82CoN13O15P, charge -3, SMILES CC1=C2N3C(=C(CCC(N)=O)[C@]2(C)CC(N)=O)C=C2[N+]4=C(C(C)=C5N6[C@@H]7[C@H](CC(N)=O)[C@@]5(C)CCC(=O)NC[C@@H](C)OP(=O)([O-])O[C@H]5[C@@H](O)[C@H](O[C@@H]5CO)[N+]5=CN(C8=CC([O-])=CC=C85)[Co-4]364[N+]3=C1[C@@H](CCC(N)=O)[C@](C)(CC(N)=O)[C@]73C)[C@@H](CCC(N)=O)C2(C)C
- methanol (MNXM729799; chebi:17790), CH4O, charge 0, SMILES [H]OC([H])([H])[H]
- Co-Methyl-Co-5-hydroxybenzimidazolylcob(I)amide (MNXM5684; seedM:cpd02842), C61H85CoN13O15P, charge -2, SMILES CC1=C2N3C(=C(CCC(N)=O)[C@]2(C)CC(N)=O)C=C2[N+]4=C(C(C)=C5N6[C@@H]7[C@H](CC(N)=O)[C@@]5(C)CCC(=O)NC[C@@H](C)OP(=O)([O-])O[C@H]5[C@@H](O)[C@H](O[C@@H]5CO)[N+]5=CN(C8=CC([O-])=CC=C85)[Co-3]364(C)[N+]3=C1[C@@H](CCC(N)=O)[C@](C)(CC(N)=O)[C@]73C)[C@@H](CCC(N)=O)C2(C)C
- H2O (WATER; mnx:WATER), H2O, charge 0, SMILES [H]O[H]
EC numbers: 2.1.1.90 (methanol--corrinoid protein Co-methyltransferase)

The same reaction in each source database:
- MetaCyc 2.1.1.90-RXN: methanol + Coalpha-[alpha-(5-hydroxybenzimidazolyl)]-cob(I)amide + H+ => Coalpha-[alpha-(5-hydroxybenzimidazolyl)]-Cobeta-methylcob(III)amide + H2O
- ModelSEED rxn03044 (methanol:5-hydroxybenzimidazolylcobamide Co-methyltransferase; 2.1.1.90-RXN.c; MT 1; Methanol:5-hydroxybenzimidazolylcobamide Co-methyltransferase; methanol cobalamin methyltransferase; methanol-5-hydroxybenzimidazolylcobamide Co-methyltransferase; methanol:5-hydroxybenzimidazolylcobamide methyltransferase): H+ + Methanol + 5-Hydroxybenzimidazolylcobamide = H2O + Co-Methyl-Co-5-hydroxybenzimidazolylcob(I)amide
